Pathway figure: Ivermectin induces cytostatic autophagy by blocking the PAK1-AKT axis in breast cancer cells
Paper: Ivermectin induces PAK1-mediated cytostatic autophagy in breast cancer. Kui Wang, et al. Autophagy. 2016;12(12):2498-2499. PMC5173258, F1
Candidate Homo sapiens genes, from OCR of the figure and alias matching: PAK1, MTOR, BECN1, ATG14, PIK3C3

Caption: Ivermectin induces cytostatic autophagy by blocking the PAK1-AKT axis in breast cancer cells. Ivermectin treatment promotes ubiquitination-mediated degradation of PAK1, leading to inactivation of the AKT-MTOR signaling pathway. The inhibition of AKT-MTOR signaling subsequently induces the formation of the BECN1-containing PtdIns3 K complex and ultimately results in elevated autophagic flux, which represses the growth of breast cancer cells independent of apoptosis. Ub, ubiquitin.
